Functional roles, each with the reactions it catalyses.

Coenzyme F420 hydrogenase alpha subunit (FrcA) (EC 1.12.98.1)
  Reduced coenzyme F420 => Coenzyme F420 + H2 (rxn06299)
Coenzyme F420 hydrogenase alpha subunit (FruA) (EC 1.12.98.1)
  Reduced coenzyme F420 => Coenzyme F420 + H2 (rxn06299)

The SEED subsystem above is NiFe hydrogenase maturation.
Class: Respiration > Electron donating reactions